7-Hydroxyflavone
KEGG compound C11264
Also called: 7-Hydroxy-2-phenyl-4-benzopyrone

## Properties
  Formula: C15H10O3
  Exact mass: 238.0630
  Mol weight: 238.24

## Classification
  Lipids > PK  Polyketides > PK12 Flavonoids > PK1211 Flavones and Flavonols
  Phytochemical compounds > Flavonoids > Flavonoids > Flavones

## Cross-references
  CAS: 6665-86-7
  PubChem: 13441
  ChEBI: 2268
  KNApSAcK: C00020218
  J-GLOBAL: J46.306J
